EC 3.2.2.1: purine nucleosidase (BRENDA) (part 5 of 5)
Reaction: a purine nucleoside + H2O = D-ribose + a purine base

Storage:
- -20°C, 5% loss of activity after 30 days; Leishmania mexicana [Koszalka 1979]
- 4°C, 0.1 M citrate buffer, pH 4.0, stable for more than 3 months; Aspergillus niger [Hassan 1979]
- 4°C, stable for at least 6 months; Salmonella enterica [Hansen 2005]
- in frozen state, stable for more than 6 months; Lactobacillus delbrueckii [Takagi 1956]

Organic solvents:
- dithiothreitol (after 1 h pre-incubation at temperatures until 80°C, the enzyme remains completely stable even at high concentrations of dithiothreitol (0.7 M) whereas it becomes susceptible to the effect of the reducing agent as the temperature raises, after 1 h pre-incubation in the presence of 0.5 M, 0.6 M and 0.7 M dithiothreitol, IAG-NH retains 70%, 60% and 21% activity respectively); Saccharolobus solfataricus [Porcelli 2009]
- guanidine-HCl (guanidine hydrochloride-induced unfolding is reversible); Saccharolobus solfataricus [Porcelli 2012a]

Crystal structure:
- both soaked and co-crystallized with transition-state inhibitor immucillin H; Trypanosoma vivax [Versees 2006]
- crystal structure is determined at 1.8 A resolution. It is crystallized using the hanging drop vapor diffusion method, mixing 0.001 ml of protein and 0.001 ml of aprecipitant solution consisting of 100 mM Hepes (pH 7.5), 5% PEG 3350, 5 mM CaCl2, 5 mM CdCl2, and 5 mM MgCl2; Saccharolobus solfataricus [Minici 2012]
- hanging drop vapor diffusion method, unliganded structure and 3-deaza-adenosine complex; Trypanosoma vivax [Versees 2001]
- hanging drop vapor diffusion method, using 100 mM Bis-Tris (pH 6.5), 200 mM ammonium sulfate, and 22% (w/v) polyethylene glycol monomethyl ether 3350; Trypanosoma brucei brucei [Vandemeulebroucke 2010]
- hanging-drop vapour-diffusion method; Caenorhabditis elegans, Campylobacter jejuni [Versees 2003]
- in complex with immucillin H, hanging drop vapour diffusion method, with 20% polyethylene glycol 4000 and 0.25 M ammonium sulfate in 10 mM potassium acetate, pH 5.0; Trypanosoma vivax [Vandemeulebroucke 2008]
- in complex with inhibitors, hanging drop vapour diffusion method, using 25% (w/v) PEG 3350 in 100 mM Bis-Tris buffer pH 6.5 and 0.2 M MgCl2; Trypanosoma vivax [Versees 2009]
- in silico docking experiments using flavone, 5-hydroxyflavone, 7-hydroxyflavone, chrysin, apigenin, kaempferol, fisetin, and quercetin. All tested flavonoids show high affinities for the enzyme, the lowest free binding energy ranging from -10.23 to -7.14 kcal/mol; Trypanosoma brucei [Ha 2015]
- molecular mechanics and dynamics simulations. The ribose release process can be divided into ribose dissociation and ribose release steps The ribose dissociation includes cleavage and exchange stages, in which a metastable 6fold intermediate will recover to an 8fold coordination shell of Ca2+ . The estimated barrier for the rate-determining step of the entire reaction is 13.0 kcal/mol, which is comparable to the experimental value of 16.7 kcal/mol. The gating mechanism arising from loop1 and loop2, as well as key residues around the active pocket, plays an important role in manipulating the ribose release; Trypanosoma vivax [Chen 2015]
- purified recombinant detagged enzyme, in complex with iminoribitol-based competitive inhibitors UAMC-00363, immucillin-A and UAMC-00312, X-ray diffraction structure determination and analysis at 1.28-2.18 A resolution; Trypanosoma brucei [Giannese 2013]
- recombinant His-tagged wild-type enzyme, hanging drop avpour diffusion method, 30-35 mg/ml protein is mixed with an equal volume of a precipitant solution containing 0.1 M HEPES, pH 7.5, 100 mM sodium acetate, 10% w/v PEG 4000, and 10% ethylene glycol, X-ray diffraction structure determination and analysis at 3.35 A resolution, molecular replacement; Physcomitrium patens [Kopecna 2013]
- recombinant His-tagged wild-type enzyme, hanging drop avpour diffusion method, 35 mg/ml protein is mixed with an equal volume of reservori solution containing 50 mM Tris-HCl, pH 8.0, 150 mM NaCl, and 20% w/v PEG 2000 monomethyl ether, X-ray diffraction structure determination and analysis at 2.49 A resolution, molecular replacement; Zea mays [Kopecna 2013]
- to 1.65 A resolution. Both residues Cys 253 and Cys 42 are appropriately positioned to interact with the purine ring of the substrate; Caenorhabditis elegans [Singh 2017]

Cloning:
- expressed in Escherichia coli BL21(DE3) cells; Saccharolobus solfataricus, Bacillus thuringiensis, Arabidopsis thaliana [Porcelli 2009, Liang 2008, Riegler 2011]
- expressed in Escherichia coli Rosetta(DE3) cells; Trypanosoma brucei brucei [Vandemeulebroucke 2010]
- expressed in Escherichia coli WK6 cells; Trypanosoma vivax [Versees 2009, Goeminne 2008b, Vandemeulebroucke 2008]
- expression in Escherichia coli; Caenorhabditis elegans, Campylobacter jejuni, Brucella anthropi, Lentilactobacillus buchneri [Versees 2003, Ogawa 2001, Mitsukawa 2016]
- expression in Saccharomyces cerevisiae; Leishmania major [Miller 2007]
- expression of mutant enzyme L221Y/N228V in Escherichia coli; Saccharolobus solfataricus [Porcelli 2012b]
- expression of N-terminally His6-tagged enzyme in Escherichia coli strain BL21(DE3); Trypanosoma brucei [Giannese 2013]
- overexpressed in Escherichia coli; Saccharolobus solfataricus [Minici 2012]
- recombinant expression of His-tagged wild-type and mutant enzymes; Physcomitrium patens [Kopecna 2013]
- the gene is located on chromosome 2, expression of His-tagged wild-type and mutant enzymes; Zea mays [Kopecna 2013]

Purification:
- methylthioinosine-Sepharose column chromatography; Saccharolobus solfataricus [Porcelli 2009]
- Ni-NTA agarose column chromatography; Arabidopsis thaliana [Riegler 2011]
- Ni-NTA column chromatography; Bacillus thuringiensis [Liang 2008]
- Ni-NTA column chromatography and Superdex-200 gel filtration; Trypanosoma vivax [Versees 2009, Goeminne 2008b]
- Ni-NTA column chromatography and Superdex-75 gel filtration; Trypanosoma vivax [Vandemeulebroucke 2008]
- Ni-NTA resin column chromatography and Superdex 200 gel filtration; Trypanosoma brucei brucei [Vandemeulebroucke 2010]
- recombinant His-tagged wild-type and mutant enzymes by cobalt affinity chromatography and gel filtration; Physcomitrium patens, Zea mays [Kopecna 2013]
- recombinant mutant enzyme L221Y/N228V from Escherichia coli; Saccharolobus solfataricus [Porcelli 2012b]
- recombinant N-terminally His6-tagged enzyme from Escherichia coli strain BL21(DE3) by nickel affinity chromatography, the tag is cleaved off by thrombin, followed by gel filtration; Trypanosoma brucei [Giannese 2013]
- recombinant protein; Lentilactobacillus buchneri [Mitsukawa 2016]

Application:
- analysis (construction of a Saccharomyces cerevisiae strain that requires expression of the Leishmania major enzyme for growth, and application of this strain for screening of enzyme inhibitors); Leishmania major [Miller 2007]
- drug development (enzyme inhibitors N-arylmethyl-substituted iminoribitol derivatives as potential chemotherapeutic agents against trypanosomiasis, validation in an in vivo model of African trypanosomiasis); Trypanosoma brucei brucei, Trypanosoma vivax [Berg 2010]
- pharmacology (enzyme inhibitors N-arylmethyl-substituted iminoribitol derivatives as potential chemotherapeutic agents against trypanosomiasis, validation in an in vivo model of African trypanosomiasis); Trypanosoma brucei brucei, Trypanosoma vivax [Berg 2010]

Names used:
- 6-oxopurine nucleosidase; Trypanosoma brucei brucei [Vandemeulebroucke 2010]
- CELE_Y43F8C.13; Caenorhabditis elegans [Singh 2017]
- IAG-NH; Trypanosoma vivax, Trypanosoma brucei brucei [Versees 2001, Versees 2009, Goeminne 2008b, Berg 2009, Berg 2010, Chen 2013]
- IAG-NH (the enzyme is specific for adenosine, guanosine and inosine); Saccharolobus solfataricus [Porcelli 2009]
- IAG-nucleoside hydrolase; Trypanosoma vivax [Chen 2015]
- IAGNH; Trypanosoma brucei [Giannese 2013]
- IG-NH; Trypanosoma brucei brucei [Berg 2010, Vandemeulebroucke 2010]
- inosine-adenosine-guanosine nucleoside hydrolase; Saccharolobus solfataricus, Trypanosoma brucei brucei, Trypanosoma vivax [Porcelli 2009, Berg 2010]
- inosine-adenosine-guanosine-preferring nucleoside hydrolase; Trypanosoma vivax [Versees 2001, Versees 2009, Berg 2009]
- inosine-guanosine nucleoside hydrolase; Trypanosoma brucei brucei [Berg 2010]
- inosine-guanosine-specific nucleoside hydrolase; Trypanosoma brucei brucei [Vandemeulebroucke 2010]
- inosine/adenosine/guanosinepreferring NH; Bacillus thuringiensis [Liang 2008]
- IunH (IunH is important in moderating inosine- or adenosine-induced germination of Bacillus thuringiensis spores); Bacillus thuringiensis [Liang 2008]
- NSH3 (isoform); Arabidopsis thaliana [Jung 2011]
- PpNRH1; Physcomitrium patens [Kopecna 2013]
- purine hydrolase; Arabidopsis thaliana [Riegler 2011, Jung 2011]
- purine NRH; Physcomitrium patens, Zea mays [Kopecna 2013]
- purine nucleoside N-ribohydrolase; Physcomitrium patens, Zea mays [Kopecna 2013]
- purine specific nucleoside hydrolase; Trypanosoma vivax [Goeminne 2008b]
- purine-preferring nucleoside hydrolase; Saccharolobus solfataricus [Minici 2012]
- purine-specific inosine-adenosine-guanosine nucleoside hydrolase; Saccharolobus solfataricus, Trypanosoma vivax [Minici 2012, Porcelli 2012b, Chen 2013]
- purine-specific inosineadenosine-guanosine nucleoside hydrolase; Saccharolobus solfataricus [Porcelli 2012a]
- purine-specific NH; Trypanosoma vivax, Bacillus thuringiensis [Berg 2009, Liang 2008]
- purine-specific nucleoside hydrolase; Trypanosoma vivax, Bacillus thuringiensis, Trypanosoma brucei, Saccharolobus solfataricus [Versees 2009, Vandemeulebroucke 2008, Liang 2008, Giannese 2013, Porcelli 2012b, Chen 2013]
- purine-specific ribonucleoside hydrolase; Saccharolobus solfataricus [Porcelli 2009]
- rih1; Corynebacterium ammoniagenes [Kim 2006]
- rih2; Corynebacterium ammoniagenes [Kim 2006]
- RihC; Salmonella enterica, Escherichia coli [Hansen 2005, Hunt 2005]
- SsIAG-NH; Saccharolobus solfataricus [Minici 2012, Porcelli 2012a]
- SslAG-NH; Saccharolobus solfataricus [Porcelli 2012b]
- SSO2243 (locus name); Saccharolobus solfataricus [Minici 2012, Porcelli 2012b]
- Tb927.3.2960; Trypanosoma brucei [Ha 2015]
- URH1 (isoform); Arabidopsis thaliana [Riegler 2011]
- URH2 (isoform); Arabidopsis thaliana [Riegler 2011]
- ZmNRH3; Zea mays [Kopecna 2013]

Organism:
- brucei; Trypanosoma brucei [Parkin 1997]

References:
[Koszalka 1979] Koszalka, G.W.; Krenitsky, T.A. Nucleosidases from Leishmania donovani. Pyrimidine ribonucleosidase, purine ribonucleosidase, and a novel purine 2-deoxyribonucleosidase (1979), J. Biol. Chem., 254, 8185-8193.
[Takagi 1956] Takagi, Y.; Horecker, B.L. Purification and properties of a bacterial riboside riboside hydrolase (1956), J. Biol. Chem., 225, 77-86.
[Hassan 1979] Hassan, M.M.; El-Zainy, T.A.; Alla, A.M. Studies of some of the properties of purine nucleoside hydrolase from Aspergillus niger (1979), Egypt. J. Chem., 22, 189-196.
[Parkin 1997] Parkin, D.W.; Limberg, G.; Tyler, P.C.; Furneaux, R.H.; Chen, X.Y.; Schramm, V.L. Isozyme-specific transition state inhibitors for the trypanosomal nucleoside hydrolases (1997), Biochemistry, 36, 3528-3534.
[Versees 2003] Versees, W.; van Holsbeke, E.; de Vos, S.; Decanniere, K.; Zegers, I.; Steyaert, J. Cloning, preliminary characterization and crystallization of nucleoside hydrolases from Caenorhabditis elegans and Campylobacter jejuni (2003), Acta Crystallogr. Sect. D, D59, 1087-1089.
[Ogawa 2001] Ogawa, J.; Takeda, S.; Xie, S.X.; Hatanaka, H.; Ashikari, T.; Amachi, T.; Shimizu, S. Purification, characterization, and gene cloning of purine nucleosidase from Ochrobactrum anthropi (2001), Appl. Environ. Microbiol., 67, 1783-1787.
[Versees 2001] Versees, W.; Decanniere, K.; Pelle, R.; Depoorter, J.; Brosens, E.; Parkin, D.W.; Steyaert, J. Structure and function of a novel purine specific nucleoside hydrolase from Trypanosoma vivax (2001), J. Mol. Biol., 307, 1363-1379.
[Hansen 2005] Hansen, M.R.; Dandanell, G. Purification and characterization of RihC, a xanthosine-inosine-uridine-adenosine-preferring hydrolase from Salmonella enterica serovar Typhimurium (2005), Biochim. Biophys. Acta, 1723, 55-62.
[Hunt 2005] Hunt, C.; Gillani, N.; Farone, A.; Rezaei, M.; Kline, P.C. Kinetic isotope effects of nucleoside hydrolase from Escherichia coli (2005), Biochim. Biophys. Acta, 1751, 140-149.
[Versees 2006] Versees, W.; Barlow, J.; Steyaert, J. Transition-state complex of the purine-specific nucleoside hydrolase of T. vivax: enzyme conformational changes and implications for catalysis (2006), J. Mol. Biol., 359, 331-346.
[Kim 2006] Kim, H.S.; Lee, J.H.; Lee, W.S.; Bang, W.G. Genes encoding ribonucleoside hydrolase 1 and 2 from Corynebacterium ammoniagenes (2006), Microbiology, 152, 1169-1177.
[Miller 2007] Miller, T.K.; Patel, C.; Selitrennikoff, C.P. Construction of a Saccharomyces cerevisiae strain expressing the Leishmania major nucleoside hydrolase gene (2007), Int. J. Antimicrob. Agents, 29, 103-107.
[Porcelli 2009] Porcelli, M.; Peluso, I.; Marabotti, A.; Facchiano, A.; Cacciapuoti, G. Biochemical characterization and homology modeling of a purine-specific ribonucleoside hydrolase from the archaeon Sulfolobus solfataricus: insights into mechanisms of protein stabilization (2009), Arch. Biochem. Biophys., 483, 55-65.
[Versees 2009] Versees, W.; Goeminne, A.; Berg, M.; Vandemeulebroucke, A.; Haemers, A.; Augustyns, K.; Steyaert, J. Crystal structures of T. vivax nucleoside hydrolase in complex with new potent and specific inhibitors (2009), Biochim. Biophys. Acta, 1794, 953-960.
[Goeminne 2008b] Goeminne, A.; Berg, M.; McNaughton, M.; Bal, G.; Surpateanu, G.; Van der Veken, P.; De Prol, S.; Versees, W.; Steyaert, J.; Haemers, A.; Augustyns, K. N-Arylmethyl substituted iminoribitol derivatives as inhibitors of a purine specific nucleoside hydrolase (2008), Bioorg. Med. Chem., 16, 6752-6763.
[Berg 2009] Berg, M.; Bal, G.; Goeminne, A.; Van der Veken, P.; Versees, W.; Steyaert, J.; Haemers, A.; Augustyns, K. Synthesis of bicyclic N-arylmethyl-substituted iminoribitol derivatives as selective nucleoside hydrolase inhibitors (2009), ChemMedChem, 4, 249-260.
[Vandemeulebroucke 2008] Vandemeulebroucke, A.; De Vos, S.; Van Holsbeke, E.; Steyaert, J.; Versees, W. A flexible loop as a functional element in the catalytic mechanism of nucleoside hydrolase from Trypanosoma vivax (2008), J. Biol. Chem., 283, 22272-22282.
[Liang 2008] Liang, L.; He, X.; Liu, G.; Tan, H. The role of a purine-specific nucleoside hydrolase in spore germination of Bacillus thuringiensis (2008), Microbiology, 154, 1333-1340.
[Berg 2010] Berg, M.; Kohl, L.; Van der Veken, P.; Joossens, J.; Al-Salabi, M.I.; Castagna, V.; Giannese, F.; Cos, P.; Versees, W.; Steyaert, J.; Grellier, P.; Haemers, A.; Degano, M.; Maes, L.; de Koning, H.P.; Augustyns, K. Evaluation of nucleoside hydrolase inhibitors for treatment of African trypanosomiasis (2010), Antimicrob. Agents Chemother., 54, 1900-1908.
[Vandemeulebroucke 2010] Vandemeulebroucke, A.; Minici, C.; Bruno, I.; Muzzolini, L.; Tornaghi, P.; Parkin, D.W.; Versees, W.; Steyaert, J.; Degano, M. Structure and mechanism of the 6-oxopurine nucleosidase from Trypanosoma brucei brucei (2010), Biochemistry, 49, 8999-9010.
[Riegler 2011] Riegler, H.; Geserick, C.; Zrenner, R. Arabidopsis thaliana nucleosidase mutants provide new insights into nucleoside degradation (2011), New Phytol., 191, 349-359.
[Jung 2011] Jung, B.; Hoffmann, C.; Moehlmann, T. Arabidopsis nucleoside hydrolases involved in intracellular and extracellular degradation of purines (2011), Plant J., 65, 703-711.
[Minici 2012] Minici, C.; Cacciapuoti, G.; De Leo, E.; Porcelli, M.; Degano, M. New determinants in the catalytic mechanism of nucleoside hydrolases from the structures of two isozymes from Sulfolobus solfataricus (2012), Biochemistry, 51, 4590-4599.
[Porcelli 2012a] Porcelli, M.; De Leo, E.; Del Vecchio, P.; Fuccio, F.; Cacciapuoti, G. Thermal unfolding of nucleoside hydrolases from the hyperthermophilic archaeon Sulfolobus solfataricus: role of disulfide bonds (2012), Protein Pept. Lett., 19, 369-374.
[Giannese 2013] Giannese, F.; Berg, M.; Van der Veken, P.; Castagna, V.; Tornaghi, P.; Augustyns, K.; Degano, M. Structures of purine nucleosidase from Trypanosoma brucei bound to isozyme-specific trypanocidals and a novel metalorganic inhibitor (2013), Acta Crystallogr. Sect. D, 69, 1553-1566.
[Porcelli 2012b] Porcelli, M.; De Leo, E.; Marabotti, A.; Cacciapuoti, G. Site-directed mutagenesis gives insights into substrate specificity of Sulfolobus solfataricus purine-specific nucleoside hydrolase (2012), Ann. Microbiol., 62, 881-887.
[Chen 2013] Chen, N.; Ge, H.; Xu, J.; Cao, Z.; Wu, R. Loop motion and base release in purine-specific nucleoside hydrolase: a molecular dynamics study (2013), Biochim. Biophys. Acta, 1834, 1117-1124.
[Kopecna 2013] Kopecna, M.; Blaschke, H.; Kopecny, D.; Vigouroux, A.; Koncitikova, R.; Novak, O.; Kotland, O.; Strnad, M.; Morera, S.; von Schwartzenberg, K. Structure and function of nucleoside hydrolases from Physcomitrella patens and maize catalyzing the hydrolysis of purine, pyrimidine, and cytokinin ribosides (2013), Plant Physiol., 163, 1568-1583.
[Ha 2015] Ha, C.; Fatima, A.; Gaurav, A. In silico investigation of flavonoids as potential trypanosomal nucleoside hydrolase inhibitors (2015), Adv. Bioinformatics, 2015, 826047 .
[Mitsukawa 2016] Mitsukawa, Y.; Hibi, M.; Matsutani, N.; Horinouchi, N.; Takahashi, S.; Ogawa, J. A novel nucleoside hydrolase from Lactobacillus buchneri LBK78 catalyzing hydrolysis of 2-O-methylribonucleosides (2016), Biosci. Biotechnol. Biochem., 80, 1568-1576 .
[Chen 2015] Chen, N.; Zhao, Y.; Lu, J.; Wu, R.; Cao, Z. Mechanistic insights into the rate-limiting step in purine-specific nucleoside hydrolase (2015), J. Chem. Theory Comput., 11, 3180-3188 .
[Singh 2017] Singh, R.K.; Steyaert, J.; Versees, W. Structural and biochemical characterization of the nucleoside hydrolase from C. elegans reveals the role of two active site cysteine residues in catalysis (2017), Protein Sci., 26, 985-996 .